Organism: Homo sapiens
Assembly: Heterododecamer

Components:
ATP (CHEBI:15422), 6 copies
KATNAL2 (Katanin p60 ATPase-containing subunit A-like 2, UniProt Q8IYT4), 6 copies
KATNBL1 (KATNB1-like protein 1, UniProt Q9H079), 6 copies

EC: 5.6.1.1
Evidence: biological system reconstruction evidence based on paralogy evidence used in manual assertion (ECO:0005546)
References: PMID 28783150, PMID 29752405, PMID 28436967

Complex: Katanin complex, KATNAL2-KATNBL1 variant
Complex Portal accession: CPX-6383

Uses the energy of ATP hydrolysis to sever microtubules enabling reorganisation during mitosis, meiosis, and development. Localizes to spindle poles during mitosis and plays an important role in spindle organization.

Properties: Initially forrms a heterodimer with a poor propensity for oligomerization due to existing in a self-inhibited AAA ATPase conformation. Heterodimerization creates a binding site for ASPM (Q8IZT6) or patronin/CAMSAP (Q5T5Y3/Q08AD1/Q9P1Y5) which results in recruitment to the microtubule. Katanin heterodimers diffuse along microtubule lattices, bind ATP, and begin to assemble into right-handed open rings. Initially, the open right-handed spiral of ATP-bound protomers appear to thread the beta-tubulin C-terminal domain into its pore through the approximately 40A gap in the ring. On hydrolysis of the ATP bound to three adjacent protomers and release of nucleotide from one protomer, the right-handed spiral is suggested to close into a flat ring encircling the beta-tubulin tail. Hydrolysis of the ATPs associated with the remaining three protomers may then result in the flat hexameric ring transitioning to a left-handed spiral conformation with five ADP protomers and one nucleotide-free protomer. This may induce the removal of an alpha-beta-tubulin dimer from the microtubule lattice. The hexamers then appear to rapidly disassemble and are probably not processive enzymes.

Gene Ontology: cytoplasmic microtubule organization (GO:0031122); microtubule-severing ATPase activity (GO:0008568); katanin complex (GO:0008352); microtubule cytoskeleton (GO:0015630)